An enzyme class
Reactions measured:
- 4-Aminobenzoate + 2-Amino-4-hydroxy-6-hydroxymethyl-7,8-dihydropteridine <-> H2O + Dihydropteroate
- 2-Amino-4-hydroxy-6-hydroxymethyl-7,8-dihydropteridine diphosphate + 4-Aminobenzoate <-> Diphosphate + Dihydropteroate
- 2-Amino-4-hydroxy-6-hydroxymethyl-7,8-dihydropteridine diphosphate + 4-Aminobenzoyl glutamate <-> Diphosphate + Dihydrofolate

EC 2.5.1.15, dihydropteroate synthase (SABIO-RK enzyme)
Other names: (2-amino-4-hydroxy-7,8-dihydropteridin-6-yl)methyl-diphosphate:4-aminobenzoate 2-amino-4-hydroxydihydropteridine-6-methenyltransferase; dihydropteroate pyrophosphorylase; DHPS; 7,8-dihydropteroate synthase; 7,8-dihydropteroate synthetase; 7,8-dihydropteroic acid synthetase; dihydropteroate synthetase; dihydropteroic synthetase; 2-amino-4-hydroxy-6-hydroxymethyl-7,8-dihydropteridine-diphosphate:4-aminobenzoate 2-amino-4-hydroxydihydropteridine-6-methenyltransferase
Class: Transferases > Transferring alkyl or aryl groups, other than methyl groups > Transferring alkyl or aryl groups, other than methyl groups